Reaction: 4-oxalocrotonate (MNXM738769) = (3E)-2-oxohex-3-enedioate (MNXM739652)
Mass and charge balanced.
Compounds:
- 4-oxalocrotonate (MNXM738769; metacycM:CPD-13337), C6H4O5, charge -2, SMILES O=C([O-])/C=C/CC(=O)C(=O)[O-]
- (3E)-2-oxohex-3-enedioate (MNXM739652; chebi:64908), C6H4O5, charge -2, SMILES O=C([O-])C/C=C/C(=O)C(=O)[O-]

The same reaction in each source database:
- ModelSEED: 4-Oxalocrotonate = (3E)-2-oxohex-3-enedioate

Names: RXN-12354.c
EC numbers: 5.3.2.-
Source identifiers: ModelSEED rxn37160
MetaNetX MNXR182211
